Possible Homo sapiens genes, matched automatically to the figure's text: LAP, TAB1, SMAD2, SMAD3, SMAD7, SMAD4, SMURF2

Caption: TGF-β signaling in bone. TGF-β is synthesized as a latent protein stored in the ECM, whose activation depends on osteoclastic bone resorption. Active TGF-βs binds to tetrameric receptor complex comprising two TGF-β types I receptors (TβRI) and two type II receptors (TβRII). TβRII transphosphorylases TβRI to induce Smad-dependent and non-Smad-dependent signaling. In the Smad-dependent signaling, phosphorylated R-Smad (Smad2 or 3) complexes with Smad4 and co-translocates into the nuclei, where they recruit co-factors to regulate target gene expression. In the non-Smad-dependent pathway, phosphorylated TAK1 recruit TAB1 to initiate the MKK-p38 MAPK or MKK–ERK1/2 signaling cascade. Smad7 negatively regulate Smad signaling by preventing R-Smad phosphorylation, targeting R-Smad for ubiquitin–proteasome degradation with Smurf2 and inhibiting R-smad/co-Smad complex nuclei translocation. Arkadia positively regulates Smad signaling by targeting Smad7 for ubiquitin–proteasome degradation. MAPK phosphorylates Runx2 to promote its transcriptional activity while Smad2/3 recruits HDACs to antagonize Runx2 activity. TGF-β–Smad signaling promotes proliferation, chemotaxis, and early differentiation of osteoprogenitor. However, it inhibits osteoblast maturation, mineralization, and transition into osteocyte. It also inhibits osteoclast differentiation by decreasing RANKL/OPG secretion ratio, although it promotes osteoclastogenesis via directly binding with receptors on the osteoclast. TGF-β, transforming growth factor-β.
Paper: TGF-β and BMP signaling in osteoblast, skeletal development, and bone formation, homeostasis and disease. Mengrui Wu, et al. Bone Res. 2016;4:16009. PMC4985055, F1
Pathway figure: TGFB signaling in bone
